Relations of Homo sapiens MIR9-1 in Comparative Toxicogenomics Database, through Pathway Commons

MIR9-1 is affected by (S)-colchicine [PMID 35134991]; 5-aza-2'-deoxycytidine [PMID 17948228]; Resveratrol [PMID 23557933].